MNXR179999: BETA-XYLOSIDASE 2 or glycosyl hydrolase family 1 protein or glycosyl hydrolase family 3 protein

Reaction: C00293 + Cyanohydrin = Cyanoglycoside + H2O
Not balanced or not checked.
Compounds:
- C00293 (MNXM496867; seedM:cpd29925)
- Cyanohydrin (MNXM728224; seedM:cpd12754), C2HNO*2, charge 0, SMILES [*]C([*])(O)C#N
- Cyanoglycoside (MNXM7214; chebi:3980), C8H11NO6*2, charge 0, SMILES [*]C([*])(C#N)O[C@@H]1O[C@H](CO)[C@@H](O)[C@H](O)[C@H]1O
- H2O (WATER; mnx:WATER), H2O, charge 0, SMILES [H]O[H]
EC numbers: 3.2.1.21 (beta-glucosidase)

The same reaction in each source database:
- ModelSEED rxn31688 (BETA-XYLOSIDASE 2 or glycosyl hydrolase family 1 protein or glycosyl hydrolase family 3 protein; R04949_c): H2O + Cyanoglycoside = Cyanohydrin + C00293
